Organism: Homo sapiens
Location: Cell membrane; Multi-pass membrane protein
General function: Involved in G-protein coupled receptor protein signaling pathway
Specific function: High affinity receptor for melatonin. Likely to mediates the reproductive and circadian actions of melatonin. The activity of this receptor is mediated by pertussis toxin sensitive G proteins that inhibit adenylate cyclase activity
Domains: 7tm_1 (PF00001)

## Associated metabolites
Ramelteon (PMID 15695169, 16432265, 17389558, 16173650, 16730121, 15869323, 19228178, 19768947, 19568703, 17157111, 17015817, 17803013, 11752352); Melatonin (PMID 19463840, 11752352, 15992934, 19449447, 20827520, 20674373, 19966183); Agomelatine (PMID 15289999)

## Gene Ontology
Component: cell part; membrane part; intrinsic to membrane; integral to membrane
Function: molecular transducer activity; melatonin receptor activity; g-protein coupled receptor activity; transmembrane receptor activity; receptor activity; signal transducer activity
Process: g-protein coupled receptor protein signaling pathway; cell surface receptor linked signaling pathway; signaling pathway; signaling

## References
PMID 15489334, PMID 7946354, PMID 10471411

Protein: Melatonin receptor type 1A (gene MTNR1A, UniProt P48039, HMDBP10872, locus 4q35.1); also called Mel-1A-R, Mel1a receptor